Reaction: 24-ethylidenelophenol,ferrocytochrome-b5:oxygen oxidoreductase (C-4alpha-methyl-hydroxylating)
KEGG reaction R12379

Equation:
24-Ethylidenelophenol + 6 Ferrocytochrome b5 + 3 Oxygen + 6 H+ <=> 4alpha-Carboxy-stigmasta-7,24(24(1))-dien-3beta-ol + 6 Ferricytochrome b5 + 4 H2O

Compounds:
* H2O (C00001, H2O)
* Oxygen (C00007, O2)
* H+ (C00080, H)
* Ferricytochrome b5 (C00996)
* Ferrocytochrome b5 (C00999)
* 24-Ethylidenelophenol (C11523, C30H50O)
* 4alpha-Carboxy-stigmasta-7,24(24(1))-dien-3beta-ol (C22120, C30H48O3)

Substrate-product pairs:
* 24-Ethylidenelophenol / 4alpha-Carboxy-stigmasta-7,24(24(1))-dien-3beta-ol (RC03537)

Pathways:
* Steroid biosynthesis (map00100)
* Metabolic pathways (map01100)
* Biosynthesis of secondary metabolites (map01110)

Modules:
* Phytosterol biosynthesis, squalene 2,3-epoxide => campesterol/sitosterol (M00917)

Enzymes:
* plant 4alpha-monomethylsterol monooxygenase (EC 1.14.18.11)

Orthologs:
* plant 4alpha-monomethylsterol monooxygenase (SMO2, K14424): Arabidopsis SMO2-1, SMO2-2

Comment:
* three-step reaction
